Supraphysiologic AAS use, other substance use disorders, and biological mediators in the causation of Alzheimer’s Disease and its Related Dementias
Supraphysiologic-dose anabolic-androgenic steroid use: a risk factor for dementia?. Marc J. Kaufman, et al. Neurosci Biobehav Rev. ;100:180-207. PMC6451684, F3

Model for supraphysiologic AAS use, other substance use disorders, and biological mediators in the causation of Alzheimer’s Disease and its Related Dementias. AAS use and other substance use disorders, which develop by young adulthood, induce premature hypogonadism and/or excess oxidative stress, effects that are associated with increased Aβ and tau-P burdens in later life. Accordingly, substance use disorders may constitute early, modifiable causal factors for the development of AD/ADRD. Treatments that optimize sex steroid hormone levels, that reduce excess oxidative stress, or that inhibit GSK3β activity may exert powerful multi-targeting benefits on key mediators in the causal pathway to AD/ADRD. Legend: AAS: supraphysiologic-dose anabolicandrogenic steroid abuse; Aβ: beta-amyloid protein; AD/ADRD: Alzheimer’s Disease and its Related Dementias; GSK3β: Glycogen synthase kinase 3β; Meth: methamphetamine; Nrf2: Nuclear factor (erythroid-derived 2)-like 2.
